Organism: Marinobacter nauticus (strain ATCC 700491 / DSM 11845 / VT8) (Marinobacter aquaeolei)

Sub-pathway: lipid IV(A) from (3R)-3-hydroxytetradecanoyl-[acyl-carrier-protein] and UDP-N-acetyl-alpha-D-glucosamine
Step 2 of 6: UDP-3-O-acyl-N-acetylglucosamine deacetylase, gene lpxC (Maqu_2446), UniProt A1U3F2, EC 3.5.1.108
  a UDP-3-O-[(3R)-3-hydroxyacyl]-N-acetyl-alpha-D-glucosamine + H2O = a UDP-3-O-[(3R)-3-hydroxyacyl]-alpha-D-glucosamine + acetate [RHEA:67816]
  Cofactors: Zn(2+)
  Function: Catalyzes the hydrolysis of UDP-3-O-myristoyl-N-acetylglucosamine to form UDP-3-O-myristoylglucosamine and acetate, the committed step in lipid A biosynthesis.
  Evidence for the pathway: by sequence model
Step 4 of 6: UDP-2,3-diacylglucosamine hydrolase, gene lpxH (Maqu_1847), UniProt A1U1R0, EC 3.6.1.54
  UDP-2-N,3-O-bis[(3R)-3-hydroxytetradecanoyl]-alpha-D-glucosamine + H2O = 2-N,3-O-bis[(3R)-3-hydroxytetradecanoyl]-alpha-D-glucosaminyl 1-phosphate + UMP + 2 H(+) [RHEA:25213]
  Cofactors: Mn(2+)
  Location: Cell inner membrane; Peripheral membrane protein; Cytoplasmic side
  Function: Hydrolyzes the pyrophosphate bond of UDP-2,3-diacylglucosamine to yield 2,3-diacylglucosamine 1-phosphate (lipid X) and UMP by catalyzing the attack of water at the alpha-P atom. Involved in the biosynthesis of lipid A, a phosphorylated glycolipid that anchors the lipopolysaccharide to the outer membrane of the cell.
  Evidence for the pathway: by sequence model

Pathway: lipid IV(A) biosynthesis (glycolipid biosynthesis) in Marinobacter nauticus (strain ATCC 700491 / DSM 11845 / VT8) (Marinobacter aquaeolei).
